Regulon: ModE regulon
Species: Rhizobium sp. NGR234
Database: RegPrecise 3
Biological process: Molybdenum homeostasis
Effector: Molybdate
Regulator family: ModE
Regulator locus tag: NGR_c29870
Regulog: ModE - Rhizobiales
Regulator type: Transcription factor
Regulation mode: repressor (activator)
Size: 3 genes in 1 operons
Method: comparative genomics reconstruction; positions are relative to the first gene's start codon

Regulated operons:
- modA-modB-modC. Site: ATTGTATTTCTGCGGATATAGC at -82 (score 5.5). Genes: modA (NGR_c29840): Molybdate ABC transporter, substrate-binding protein; modB (NGR_c29850): Molybdate ABC transporter, permease protein; modC (NGR_c29860): Molybdate ABC transporter, ATP-binding protein.
